HMGCR (3-hydroxy-3-methylglutaryl-coenzyme A reductase, P04035), Homo sapiens

Lipid metabolism enzyme curated in SwissLipids (SLP:000001246). Curated reactions: 1.

- (3S)-3-hydroxy-3-methylglutaryl-CoA + 2 NADPH + 2 H(+) => (R)-mevalonate + 2 NADP(+) + CoA [RHEA:15991]